Organism: Homo sapiens
Type: enzyme
EC: 5.2.1.8
Location: Melanosome; Endoplasmic reticulum lumen
General function: Involved in peptidyl-prolyl cis-trans isomerase activity
Specific function: PPIases accelerate the folding of proteins. It catalyzes the cis-trans isomerization of proline imidic peptide bonds in oligopeptides
Domains: Pro_isomerase (PF00160)

Pathways
Acetaminophen Metabolism Pathway (SMP00640); Etoposide Action Pathway (SMP00442); Etoposide Metabolism Pathway (SMP00601); Ibuprofen Action Pathway (SMP00086); Ibuprofen Metabolism Pathway (SMP00590); Irinotecan Action Pathway (SMP00433); Irinotecan Metabolism Pathway (SMP00600); Morphine Action Pathway (SMP00406); Morphine Metabolism Pathway (SMP00622); Phenytoin (Antiarrhythmic) Action Pathway (SMP00327); Retinol Metabolism (SMP00074); Sorafenib Metabolism Pathway (SMP00648); Vitamin A Deficiency (SMP00336)

Associated metabolites
L-Proline (PMID 17139284, 17016423, 11752352)

Gene Ontology
Function: isomerase activity; cis-trans isomerase activity; peptidyl-prolyl cis-trans isomerase activity; catalytic activity
Process: cellular protein metabolic process; metabolic process; protein folding; protein metabolic process; macromolecule metabolic process

References
PMID 14702039, PMID 15489334, PMID 17081065, PMID 16572171, PMID 1286667, PMID 2040592, PMID 2000394, PMID 1710767, PMID 1530944, PMID 19781681, PMID 8197205, PMID 20089953

Protein: Peptidyl-prolyl cis-trans isomerase B (gene PPIB, UniProt P23284, HMDBP10692, locus 15q21-q22); also called CYP-S1, Cyclophilin B, PPIase B, Rotamase B, S-cyclophilin, SCYLP